17alpha-Hydroxypregnenolone
KEGG compound C05138
Also called: 3-beta,17alpha-Dihydroxypregn-5-en-20-one

## Properties
- Formula: C21H32O3
- Exact mass: 332.2351
- Mol weight: 332.48

## Reactions
- 17alpha-Hydroxypregnenolone + NAD+ <=> 17alpha-Hydroxyprogesterone + NADH + H+ (R03327, EC 1.1.1.145, 5.3.3.1)
- Pregnenolone + [Reduced NADPH---hemoprotein reductase] + Oxygen <=> 17alpha-Hydroxypregnenolone + [Oxidized NADPH---hemoprotein reductase] + H2O (R03783, EC 1.14.14.19)
- 17alpha-Hydroxypregnenolone + [Reduced NADPH---hemoprotein reductase] + Oxygen <=> 17alpha,21-Dihydroxypregnenolone + [Oxidized NADPH---hemoprotein reductase] + H2O (R04675, EC 1.14.14.16)
- 17alpha,20alpha-Dihydroxycholesterol + 2 Oxygen + 4 H+ + 4 Reduced adrenal ferredoxin <=> 17alpha-Hydroxypregnenolone + 4-Methylpentanal + 3 H2O + 4 Oxidized adrenal ferredoxin (R04676, EC 1.14.15.6)
- 17alpha-Hydroxypregnenolone + [Reduced NADPH---hemoprotein reductase] + Oxygen <=> Dehydroepiandrosterone + Acetate + [Oxidized NADPH---hemoprotein reductase] + H2O (R08517, EC 1.14.14.32)

## Pathways
- Steroid hormone biosynthesis (map00140)
- Metabolic pathways (map01100)
- Ovarian steroidogenesis (map04913)
- Cortisol synthesis and secretion (map04927)
- Cushing syndrome (map04934)

## Modules
- C19/C18-Steroid hormone biosynthesis, pregnenolone => androstenedione => estrone (M00110)
- C19-Steroid hormone biosynthesis, pregnenolone => testosterone => dihydrotestosterone (M00976)
- C19-Steroid hormone biosynthesis (androgen backdoor pathway), pregnenolone => androsterone => dihydrotestosterone (M00977)

## Classification
- Compounds with biological roles > Hormones and transmitters > Steroid hormones > Progestagens
- Lipids > ST  Sterol lipids > ST02 Steroids > ST0203 C21 steroids (gluco/mineralocorticoids, progestogins) and derivatives

## Cross-references
- CAS: 387-79-1
- PubChem: 7557
- ChEBI: 28750
- LIPIDMAPS: LMST02030089
- PDB-CCD: LZZ[PDBj]
- J-GLOBAL: J22.718H
